MNXR190990: Gamma-Linolenoyl-CoA hydrolase (18:3(6Z,9Z,12Z))

Reaction: (6Z,9Z,12Z)-octadecatrienoyl-CoA + H2O = H(+) + (6Z,9Z,12Z)-octadecatrienoate + CoA
Mass and charge balanced.
Compounds:
- (6Z,9Z,12Z)-octadecatrienoyl-CoA (MNXM1104071; chebi:57363), C39H60N7O17P3S, charge -4, SMILES CCCCC/C=C\C/C=C\C/C=C\CCCCC(=O)SCCNC(=O)CCNC(=O)[C@H](O)C(C)(C)COP(=O)([O-])OP(=O)([O-])OC[C@H]1O[C@@H](N2C=NC3=C2N=CN=C3N)[C@H](O)[C@@H]1OP(=O)([O-])[O-]
- H2O (WATER; mnx:WATER), H2O, charge 0, SMILES [H]O[H]
- H(+) (MNXM1; mnx:PROTON), H, charge 1, SMILES [H+]
- (6Z,9Z,12Z)-octadecatrienoate (MNXM3995; chebi:32391), C18H29O2, charge -1, SMILES CCCCC/C=C\C/C=C\C/C=C\CCCCC(=O)[O-]
- CoA (MNXM727276; chebi:57287), C21H32N7O16P3S, charge -4, SMILES CC(C)(COP(=O)([O-])OP(=O)([O-])OC[C@H]1O[C@@H](N2C=NC3=C2N=CN=C3N)[C@H](O)[C@@H]1OP(=O)([O-])[O-])[C@@H](O)C(=O)NCCC(=O)NCCS
EC numbers: 3.1.2.2 (palmitoyl-CoA hydrolase)

The same reaction in each source database:
- BiGG FACOAE1836Z9Z12Z (Gamma-Linolenoyl-CoA hydrolase (18:3(6Z,9Z,12Z))): Coenzyme A + H+ + Gamma-linolenic acid = H2O H2O + Gamma-linolenoyl-CoA
- KEGG R08181: gamma-Linolenoyl-CoA + H2O <=> CoA + (6Z,9Z,12Z)-Octadecatrienoic acid
- ModelSEED rxn11716 (R08181): H2O + gamma-Linolenoyl-CoA = CoA + H+ + Gamolenic acid
- VMH HMR_0402: Water + gamma-linolenoyl-CoA(4-) => h + Coenzyme A + gamma-linolenate
